# alpha-Curcumene
KEGG compound C09649
Also called: l-alpha-Curcumene; (-)-alpha-Curcumene; (R)-1-(1,5-Dimethyl-4-hexenyl)-4-methylbenzene

Properties:
Formula: C15H22
Exact mass: 202.1722
Mol weight: 202.33

Classification:
Lipids > PR  Prenol lipids > PR01 Isoprenoids > PR0103 C15 isoprenoids (sesquiterpenes) > PR010306 Bisabolane sesquiterpenoids
Phytochemical compounds > Terpenoids > Sesquiterpenoids (C15) > Others

Cross-references:
CAS: 4176-17-4
PubChem: 11839
KNApSAcK: C00003122 C00011617
NIKKAJI: J37.672H
